Organism: Herpetosiphon aurantiacus (strain ATCC 23779 / DSM 785 / 114-95)

Sub-pathway: L-arginine from L-ornithine and carbamoyl phosphate
Step 3 of 3: Argininosuccinate lyase, gene argH (Haur_4138), UniProt A9AWL1, EC 4.3.2.1
  2-(N(omega)-L-arginino)succinate = fumarate + L-arginine [RHEA:24020]
  Location: Cytoplasm
  Evidence for the pathway: by sequence model

Pathway: L-arginine biosynthesis (amino-acid biosynthesis) in Herpetosiphon aurantiacus (strain ATCC 23779 / DSM 785 / 114-95).
